ULK1 (unc-51 like autophagy activating kinase 1)
Homo sapiens, CollecTRI2

Regulator class: other regulator or complex
Content: signed links from curated resources and from text mining of abstracts (ExTRI2); counts in brackets are statements of an increase or a decrease

Targets with no sign in the literature, given a positive sign by the database's default rules (1):
- ATG13 (autophagy related 13): GOA; PMID 21855797
